Reaction: GTP + O-Phosphocholine-Rab1b-GDP <-> GDP + O-Phosphocholine-Rab1b-GTP (SABIO-RK)

Legionella pneumophila: enzyme, drrA (Q5ZSQ3), RAB1B (Q9H0U4). Source: Reversible phosphocholination of Rab proteins by Legionella pneumophila effector proteins (PMID 22307087).
  GTP + O-Phosphocholine-Rab1b-GDP => O-Phosphocholine-Rab1b-GTP + GDP